Regulon: CBO1205 regulon
Organism: Clostridium botulinum A str. ATCC 3502
Source: RegPrecise 3
Regulator type: Transcription factor
Size: 3 genes in 1 operons
Method: comparative genomics reconstruction; positions are relative to the first gene's start codon
Biological process: Multidrug efflux; Macrolides efflux
Regulator family: GntR/Others
Regulator locus tag: CBO1205
Regulog: CBO1205 - Clostridia-1

Regulated operons:
- CBO1205-lp_2743-lp_2744. Site: TATAGTTAGTCATATAAGTAATTAACCAAC at -50 (score 6.6). Genes: CBO1205: Transcriptional regulator, GntR family; lp_2743 (CBO1206): ABC-type multidrug transport system, ATPase component; lp_2744 (CBO1207): ABC-type multidrug transport system, permease component.
